Curated chemical-gene interactions, Comparative Toxicogenomics Database
Organism: Mus musculus

Interactions in context:
- IDH2 protein mutant form results in increased abundance of the compound (PMID 27469509)
- Triazines inhibits the reaction [IDH2 protein mutant form results in increased abundance of the compound] (PMID 27469509)
- LEPR affects the abundance of the compound (PMID 20567778)
- the compound inhibits the reaction [Valproic Acid results in decreased expression of MYB protein] (PMID 16112698)
- [Glycerol co-treated with Succinic Acid co-treated with Glucose-6-Phosphate co-treated with the compound co-treated with Niacinamide] results in increased expression of NR4A1 mRNA (PMID 20505214)
- the compound inhibits the reaction [Valproic Acid results in decreased expression of PIM1 protein] (PMID 16112698)

Effects on cell and tissue processes:
- [Arsenic affects amino acid metabolic process] which results in increased abundance of the compound, in Serum (PMID 37888683)
- [Glucose affects amino acid metabolic process] which results in decreased abundance of the compound, in Islets of Langerhans (PMID 40638403)
- GW 4064 inhibits the reaction [[Arsenic affects amino acid metabolic process] which results in increased abundance of the compound], in Serum (PMID 37888683)

Compound: Pantothenic Acid (MeSH D010205)
